Reaction: bromobenzene,NADPH:oxygen oxidoreductase (RH-hydroxylating or -epoxidizing)
KEGG reaction R07066

Equation
Bromobenzene + NADPH + Oxygen + H+ <=> Bromobenzene-3,4-oxide + NADP+ + H2O

Compounds
- H2O (C00001, H2O)
- NADPH (C00005, C21H30N7O17P3)
- NADP+ (C00006, C21H29N7O17P3)
- Oxygen (C00007, O2)
- H+ (C00080, H)
- Bromobenzene (C11036, C6H5Br)
- Bromobenzene-3,4-oxide (C14839, C6H5BrO)

Substrate-product pairs
- NADPH / NADP+ (RC00001)
- Bromobenzene / Bromobenzene-3,4-oxide (RC01738)

Pathways
- Metabolism of xenobiotics by cytochrome P450 (map00980)

Enzymes
- (EC 1.14.14.-)

Orthologs
- cytochrome P450 family 2 subfamily E1 (CYP2E1, K07415): human CYP2E1

Comment
- CYP2B1/2, CYP2E1
